Organism: Homo sapiens

Regulation collected from pathway and interaction resources:
- CLEC2A (C-type lectin domain family 2 member A) acts on [this gene product] [CellPhoneDB, CellTalkDB, DIP, HINT, ICELLNET, IntAct, LRdb, connectomeDB2020; PMID 20194751, 23803857, 24223577]

Intercellular roles and location: adhesion, cell adhesion, cell surface, plasma membrane, receptor, transmembrane

Target: KLRF2
Identifier: D3W0D1
Protein name: Killer cell lectin-like receptor subfamily F member 2